Organism: Mus musculus

Components:
- Htr3a (5-hydroxytryptamine receptor 3A, UniProt P23979)
- Htr3b (5-hydroxytryptamine receptor 3B, UniProt Q9JHJ5)

Ligands: serotonin (5-hydroxytryptamine, CHEBI:28790)
ChEMBL targets: CHEMBL2111333
Evidence: biological system reconstruction evidence based on orthology evidence used in manual assertion (ECO:0005544)
References: PMID 17392525, PMID 24528238

Complex: 5-hydroxytryptamine-3A/B receptor complex
Complex Portal accession: CPX-275
Also called: 5-hydroxytryptamine 3A/B receptor complex; 5-hydroxytryptamine-gated receptor channel; 5-hydroxytryptamine-gated receptor 3A/B complex; 5-HT3-A/B receptor complex; 5HT-3A/B receptor complex; 5HT3-A/B receptor complex; 5-HT-3A/BR complex; 5HT3A/B-R complex; HT-R3A/B complex; HTR3A/B complex; Serotonin-3A/B receptor complex; Serotonin 3A/B receptor complex; Serotonin receptor 3A/B complex; Serotonin-gated receptor 3A/B complex; Serotonin-activated receptor 3A/B complex; 5-HT-3A/B receptor complex; 5-HT3A/B receptor complex; 5HT3A/B receptor complex; 5-HT-3A/B-R complex; 5-HT3A/BR complex; 5-HT3A/B-R complex; 5HT3A/BR complex; HT-R3-A/B complex; HTR3-A/B complex; Serotonin-gated receptor channel; Serotonin 3 (5-HT3) receptor; 5-hydroxytryptamine-3A/b ion channel receptor complex; 5-hydroxytryptamine-3A/B cation-selective channel receptor complex; 5-hydroxytryptamine-3A/B cation channel receptor complex; 5-hydroxytryptamine receptor 3A/B complex

Inward-rectifying, ligand-gated ion channel, which when activated by 5-hydroxytryptamine (5-HT, serotonin) causes fast neuronal depolarization and excitation or modulation of neurotransmitter release depending on their neuronal localisation (central and/or peripheral nervous system). A cation-specific, but otherwise relatively non-selective, ion channel with low conductance. Ca2+-permeability is related to subunit composition with 5HT3A homopentamers being more permeable than 5HT3A/B heteropentamers. Found pre- and post-synaptically but with different properties - pre-synaptic 5-HT3 receptors are predominantly calcium-permeant while post-synaptic receptors are permeant to Na+ and K+. Also Mg2+ permeant. Pre-synaptic depolarisations are generally slower than post-synaptic depolarisations. 5-HT3 receptors increase the frequency of spontaneous excitatory post-synaptic currents (sEPSCs) or miniature EPSCs (mEPSCs). These may be related to 5-HT3-induced depolarisation of pre-synaptic membranes and subsequent activation of cholinergic or glutamatergic neurotransmissions or evoked excitatory post-synaptic currents (eEPSCs) or spontaneous inhibitory post-synaptic currents (sIPSCs) related to GABAergic neurotransmissions post-synaptic 5-HT3 receptor activation. Due to different residues in transmembrane domain M2 of the 5-HT3A and 5-HT3B subunits the 5-HT3A/B heteromeric receptors are more efficient conductors than 5-HT3A homomeric receptors and have increased agonist and antagonist affinity. Homomeric receptors recover faster from desensitisation but are probably less prevalent in vivo. High levels of expression are found in the vagal terminals of the dorsal vagal complex, in the amygdala and the hippocampi. Lower levels of expression are found in the forebrain with lower relative expression in the striatum than the cortical regions. Involved in processes associated with emotion, cognition, memory and pain perception. Involved in ganglionic transmission in the myenteric plexus in the mucosal layer and expressed in the gastrointestinal (GI) tract serotonin mediates control over a variety of physiological functions such as the contraction/relaxation of smooth muscle, and peristaltic and secretory reflexes, directly or indirectly through intrinsic primary afferent neurons. Plays an important role in the regulation of inflammation and immune responses in the peripheral nervous system. Chaperone proteins assist assembly, modifications and export from the ER followed by transport in vesicle-like structures along microtubules to the plasma membrane where they typically form clusters in F-actin-rich regions.

Properties: Pentamer that forms a central channel. Each subunit consists of a large, N-terminal, extracellular domain, four transmembrane (TM) domains (M1-M4), of which M2 lines the channel, as well as intra- and extracellular loops connecting the TM domains and an extracellular C-terminus. Cation selectivity is determined by the M2 TM domain as well as the cytoplasmic M3-M4 loop while conductance efficiency is related to residues in the M3-M4 loop. The 5-HT3A subunits, at least, are N-glycosylated and phosphorylated in the cytoplasmic M3-M4 loop. The 5-HT3A subunit exists as different splice variants in different mammalian species, some of which are only functional in complex with canonical chains. In the 5-HT3A/B heteromer, the 5-HT3A shields the ER-retention signal of the 5-HT3B subunit allowing export of the heteromeric complex from the ER to the plasma membrane.

Gene Ontology: transmembrane transport (GO:0055085); serotonin binding (GO:0051378); serotonin-gated cation-selective channel activity (GO:0022850); serotonin-activated cation-selective channel complex (GO:1904602); serotonin receptor signaling pathway (GO:0007210)